Type: chemical
Organism: Homo sapiens

Targets:
- [this chemical] up-regulates the activity of DCAF15 by chemical activation. PMID 31819272

Regulator: indisulam
Identifier: CHEBI:145431